Olfr1504 (MGI:MGI:3031338)
Organism: Mus musculus
Type: Gene Ontology causal activity model

Annotated activities:
- Or9i16 acts causally upstream of or within sensory perception of smell [PMID 14611657]
- Or9i16 acts causally upstream of or within G protein-coupled receptor signaling pathway [PMID 14611657]
- Or9i16 has olfactory receptor activity [PMID 14611657]
Other statements:
- Or9i16 (located in membrane) [PMID 14611657]